Pathway figure: PPARG COUNTERACTS LRP1-INDUCED VASCULAR CALCIFICATION BY INHIBITING A WNT5A SIGNALING PATHWAY
Paper: PPARγ COUNTERACTS LRP1-INDUCED VASCULAR CALCIFICATION BY INHIBITING A WNT5A SIGNALING PATHWAY. Estelle Woldt, et al. Nat Commun. ;3:1077-1077. PMC3523725, F7
Text mining of the figure suggests these Homo sapiens genes: SFRP2, LRP1, SOX9

Caption: When mice are fed an atherogenic diet, vascular calcification is induced if LRP1 is expressed in vSMCs. LRP1 positively regulates a Wnt5a signaling pathway that activates chondrogenic-specific genes in the vascular wall. PPARγ and its target sFRP2, by counteracting the prochondrogenic Wnt5 pathway, protect against vascular calcification. Conversely, in the absence of LRP1, Wnt5a signaling is inhibited, an event that promotes intracellular cholesterol accumulation and foam cell development.
